# References for The Phe-Arg Tripeptide-Pillar[5]Arene Channel (TPPA-C) Family (TC 1.D.42)

Si W., Li ZT. and Hou JL. (2014). Voltage-driven reversible insertion into and leaving from a lipid bilayer: tuning transmembrane transport of artificial channels. Angew Chem Int Ed Engl. 53(18):4578-81.